MNXR177890: phosphatidyl-N-dimethylethanolamine N-methyltransferase

Reaction: S-adenosyl-L-homocysteine + Lecithin + H(+) = S-adenosyl-L-methionine + a 1,2-diacyl-sn-glycero-3-phospho-N,N-dimethylethanolamine
Mass and charge balanced.
Compounds:
- S-adenosyl-L-homocysteine (MNXM1102167; chebi:57856), C14H20N6O5S, charge 0, SMILES NC1=NC=NC2=C1N=CN2[C@@H]1O[C@H](CSCC[C@H]([NH3+])C(=O)[O-])[C@@H](O)[C@H]1O
- Lecithin (MNXM1107699; seedM:cpd11624), C10H18NO8P*2, charge 0, SMILES [*]C(=O)OCC(COP(=O)([O-])OCC[N+](C)(C)C)OC([*])=O
- H(+) (MNXM1; mnx:PROTON), H, charge 1, SMILES [H+]
- S-adenosyl-L-methionine (MNXM1363767; chebi:59789), C15H23N6O5S, charge 1, SMILES C[S+](CC[C@H]([NH3+])C(=O)[O-])C[C@H]1O[C@@H](N2C=NC3=C2N=CN=C3N)[C@H](O)[C@@H]1O
- a 1,2-diacyl-sn-glycero-3-phospho-N,N-dimethylethanolamine (MNXM32125; chebi:64572), C9H16NO8P*2, charge 0, SMILES [*]C(=O)OC[C@H](COP(=O)([O-])OCC[NH+](C)C)OC([*])=O
EC numbers: 2.1.1.71 (phosphatidyl-N-methylethanolamine N-methyltransferase)

The same reaction in each source database:
- ModelSEED rxn26762 (phosphatidyl-N-dimethylethanolamine N-methyltransferase; RXN4FS-2.c): S-Adenosyl-L-methionine + CPD-160 = S-Adenosyl-homocysteine + H+ + Lecithin
- ModelSEED rxn26763 (phosphatidyl-N-dimethylethanolamine N-methyltransferase; RXN4FS-2.r): S-Adenosyl-L-methionine + CPD-160 = S-Adenosyl-homocysteine + H+ + Lecithin
- ModelSEED rxn28847 (phosphatidyl-N-dimethylethanolamine N-methyltransferase; RXN4FS-2.v): S-Adenosyl-L-methionine + CPD-160 = S-Adenosyl-homocysteine + H+ + Lecithin
